Mmp19 (MGI:MGI:1927899)
Organism: Mus musculus
Type: Gene Ontology causal activity model

Annotated activities:
- Mmp19 has metalloendopeptidase activity [sequence similarity: PMID 11054540]